Methylmalonyl pathway

Organism: multiple species (generic pathway)
Source: PANTHER Pathway P02755

The prokaryotic methylmalonyl pathway converts propionyl-CoA to succinyl-CoA via methylmalonyl-CoA. Succinyl-CoA is then shuttled into the TCA cycle for energy production.
Website=www.biocyc.org/Ecoli/Pathways/
Reference: Voet and Voet (textbook) Biochemistry

Steps (the source gives no order; links and order are inferred where one step's product is used by another):

1. State transition
Reaction: ATP + HCO3 + Propionyl-CoA -> ADP + PO4 + D-methylmalonyl-CoA
Catalysed by: Propionyl-CoA carboxylase
Where:
  Propionyl-CoA carboxylase: family of Homo sapiens PCCA, PCCB; Bacillus subtilis subsp. subtilis str. 168 yngE, yqjD; Caenorhabditis briggsae A0AAE9FFD2; Caenorhabditis elegans pccb-1, pcca-1; Canis lupus familiaris PCCA, PCCB; Deinococcus radiodurans R1 = ATCC 13939 = DSM 20539 DR_1316; Dictyostelium discoideum pccB; Halobacterium salinarum NRC-1 yngE, mmdA; Macaca mulatta PCCB, PCCA; Mus musculus Pccb, Pcca; Mycobacterium tuberculosis H37Rv accD4, accD6, accD5; Pan troglodytes PCCB, PCCA; Rattus norvegicus Pccb; Saccharolobus solfataricus P2 ppcB; Streptomyces coelicolor A3(2) SCO5535, pccB, SCO6284; Thermococcus kodakarensis KOD1 TK1622; Thermotoga maritima MSB8 TM_0716
Followed by: step 2

2. State transition
Reaction: D-methylmalonyl-CoA -> L-methylmalonyl-CoA
Catalysed by: Methylmalonyl-CoA epimerase
Where:
  Methylmalonyl-CoA epimerase: family of Homo sapiens MCEE; Caenorhabditis elegans mce-1; Dictyostelium discoideum mcee; Macaca mulatta MCEE; Mus musculus Mcee; Pan troglodytes MCEE; Rattus norvegicus Mcee
Followed by: step 3

3. State transition
Reaction: L-methylmalonyl-CoA -> succinyl-CoA
Catalysed by: Methylmalonyl-CoA mutase
Where:
  Methylmalonyl-CoA mutase: family of Homo sapiens MMUT; Bos taurus MMUT; Caenorhabditis elegans mmcm-1; Canis lupus familiaris MMUT; Deinococcus radiodurans R1 = ATCC 13939 = DSM 20539 DR_1189, DR_1084; Halobacterium salinarum NRC-1 mcmA1; Macaca mulatta MMUT; Monodelphis domestica MMUT; Mus musculus Mmut; Mycobacterium tuberculosis H37Rv mutA, mutB; Ornithorhynchus anatinus MMUT; Pan troglodytes MMUT; Rattus norvegicus Mmut; Saccharolobus solfataricus P2 mcmA1; Streptomyces coelicolor A3(2) mutA, mutA2, icmA, SCO6472; Thermococcus kodakarensis KOD1 TK1149

Participating genes (4): MCEE, MMUT, PCCA, PCCB